PTPRCAP: innate immunity interactions
Curated in InnateDB. Organism: Homo sapiens.

- EGR1 interacts with PTPRCAP (physical association; PTPRCAP dna). chromatin immunoprecipitation assay, prostate cancer cell line, PMID 19032775